EC 1.14.11.77: alkyl sulfatase

Reaction catalysed:
- a primary linear alkyl sulfate ester + 2-oxoglutarate + O2 = an aldehyde + sulfate + succinate + CO2 + H(+)
Other names: 2-oxoglutarate-dependent sulfate ester dioxygenase; alpha-ketoglutarate-dependent sulfate ester dioxygenase; type II alkyl sulfatase
Comments:
- Sulfatase enzymes are classified as type I, in which the key catalytic residue is 3-oxo-L-alanine, type II, which are non-heme iron-dependent dioxygenases, or type III, whose catalytic domain adopts a metallo-beta-lactamase fold and binds two zinc ions as cofactors.
- The type II sulfatases oxidize the C-H bond of the carbon next to the sulfate ester, using 2-oxoglutarate and oxygen as substrates.
- The resulting hemiacetal sulfate ester collapses, liberating inorganic sulfate and an alkyl aldehyde along with carbon dioxide and succinate.
- The enzymes often desulfate a broad spectrum of linear and branched-chain sulfate esters.
- The enzyme from Pseudomonas putida acts on a range of medium-chain alkyl sulfate esters, with chain lengths ranging from C4 to C12. cf. sulfatase EC 3.1.6.1, EC 3.1.6.21, and EC 3.1.6.22.
Class: Oxidoreductases (EC 1.-.-.-) > Acting on paired donors, with incorporation or reduction of molecular oxygen. The oxygen incorporated need not be derived from O2 (EC 1.14.-.-) > With 2-oxoglutarate as one donor, and incorporation of one atom each of oxygen into both donors (EC 1.14.11.-)
Rhea reactions: 2-ethylhexyl sulfate + 2-oxoglutarate + O2 = 2-ethylhexanal + sulfate + succinate + CO2 + H(+) (RHEA:47620); a primary linear alkyl sulfate ester + 2-oxoglutarate + O2 = an aldehyde + sulfate + succinate + CO2 + H(+) (RHEA:65716); butyl sulfate + 2-oxoglutarate + O2 = butanal + sulfate + succinate + CO2 + H(+) (RHEA:65720); pentyl sulfate + 2-oxoglutarate + O2 = pentanal + sulfate + succinate + CO2 + H(+) (RHEA:65724); hexyl sulfate + 2-oxoglutarate + O2 = hexanal + sulfate + succinate + CO2 + H(+) (RHEA:65728); heptyl sulfate + 2-oxoglutarate + O2 = heptanal + sulfate + succinate + CO2 + H(+) (RHEA:65732); octyl sulfate + 2-oxoglutarate + O2 = octanal + sulfate + succinate + CO2 + H(+) (RHEA:65736); nonyl sufate + 2-oxoglutarate + O2 = nonanal + sulfate + succinate + CO2 + H(+) (RHEA:65740); decyl sulfate + 2-oxoglutarate + O2 = decanal + sulfate + succinate + CO2 + H(+) (RHEA:65744); dodecyl sulfate + 2-oxoglutarate + O2 = dodecanal + sulfate + succinate + CO2 + H(+) (RHEA:65748)
Cofactors recorded on its proteins: Fe(2+) (4)

Swiss-Prot proteins (4 in 4 organisms):
- Mycobacterium bovis (strain ATCC BAA-935 / AF2122/97): BQ2027_MB3440 (P65076)
- Mycobacterium tuberculosis (strain ATCC 25618 / H37Rv): Rv3406 (P9WKZ1)
- Mycobacterium tuberculosis (strain CDC 1551 / Oshkosh): MT3514 (P9WKZ0)
- Pseudomonas putida (Arthrobacter siderocapsulatus): atsK (Q9WWU5)
